Organism: Escherichia coli K-12 MG1655
General function: negative regulation of endopeptidase activity

Gene Ontology:
Function: endopeptidase inhibitor activity; integral component of external side of plasma membrane; negative regulation of endopeptidase activity

Protein: Uncharacterized lipoprotein YfhM (yfhM, b2520, UniProt P76578)